myo-inositol hexakisphosphate(12-) (Homo sapiens): relations recorded in Recon X
The pairs below are inferred automatically from reactions and complexes. Any citations are for those, not for the pair itself.

myo-inositol hexakisphosphate(12-) is produced from 5-diphospho-1D-myo-inositol pentakisphosphate [PMID 11502751]; myo-inositol 1,3,4,5,6-pentakisphosphate(10-) [PMID 2906139, 12084730, 17702752, 17705785].
myo-inositol hexakisphosphate(12-) is used to produce myo-inositol 1,3,4,5,6-pentakisphosphate(10-) [PMID 11502751].